LPS lipid A biosynthesis in Chlamydia trachomatis serovar D (strain ATCC VR-885 / DSM 19411 / UW-3/Cx)

Class: Bacterial outer membrane biogenesis

Member: Lipid-A-disaccharide synthase, gene lpxB (CT_411), UniProt O84416, EC 2.4.1.182
  a lipid X + a UDP-2-N,3-O-bis[(3R)-3-hydroxyacyl]-alpha-D-glucosamine = a lipid A disaccharide + UDP + H(+) [RHEA:67828]
Member: UDP-3-O-acylglucosamine N-acyltransferase, gene lpxD (CT_243), UniProt P0CD76, EC 2.3.1.191
  a UDP-3-O-[(3R)-3-hydroxyacyl]-alpha-D-glucosamine + a (3R)-hydroxyacyl-[ACP] = a UDP-2-N,3-O-bis[(3R)-3-hydroxyacyl]-alpha-D-glucosamine + holo-[ACP] + H(+) [RHEA:53836]
  Function: Catalyzes the N-acylation of UDP-3-O-myristoylglucosamine using 3-hydroxyarachidoyl-ACP as the acyl donor. Is involved in the biosynthesis of lipid A, a phosphorylated glycolipid that anchors the lipopolysaccharide to the outer membrane of the cell (Probable).
